Organism: Anaeromyxobacter sp. (strain K)

Sub-pathway: AMP from IMP
Step 1 of 2: Adenylosuccinate synthetase, gene purA (AnaeK_2598), UniProt B4UGW9, EC 6.3.4.4
  IMP + L-aspartate + GTP = N(6)-(1,2-dicarboxyethyl)-AMP + GDP + phosphate + 2 H(+) [RHEA:15753]
  Cofactors: Mg(2+)
  Location: Cytoplasm
  Function: Plays an important role in the de novo pathway of purine nucleotide biosynthesis. Catalyzes the first committed step in the biosynthesis of AMP from IMP.
  Evidence for the pathway: by sequence model

Pathway: AMP biosynthesis via de novo pathway (purine metabolism) in Anaeromyxobacter sp. (strain K).
